# Q3U5F6
Organism: Mus musculus

Receptors in cell-cell communication lists:
- A0A0G2JF74: listed by OmniPath ligrecextra; PMID 9128259, 8621728
- A2APM2: listed by OmniPath ligrecextra; PMID 26124272, 11402070